Pathway figure: Cholinergic Modulation of Neuroinflammation: Focus on A7 Nicotinic Receptor
Paper: Cholinergic Modulation of Neuroinflammation: Focus on α7 Nicotinic Receptor. Roberta Piovesana, et al. Int J Mol Sci. 2021 May;22(9):4912. PMC8125157, F2
Text mining of the figure suggests these Homo sapiens genes: JAK2, STAT3, SOCS3

Caption: Metabotropic signalling pathway mediated by α7 nAChR activation. (A) The activation of Jak 2 and PIK3 initiates the signal transduction cascade, leading to the modulation of inflammatory processes characteristic of the cholinergic anti-inflammatory pathway in mouse macrophages. (B) In microglia, the α7 nAChR activation of PLC, mediated by Gαq, induces the release of Ca2+ from the endoplasmic reticulum (ER). IP3, produced by PLC, binds to the IP3 receptor (IP3R) present on the ER in mouse microglia. This pathway decreases the phosphorylation, and therefore the activation, of p38, p44/42, and c-jun N-terminal kinase (JNK) and MAP kinases involved in neuroinflammation.
